Pathway: peptidoglycan recycling
Organism: Shewanella pealeana (strain ATCC 700345 / ANG-SQ1)

Class: Cell wall biogenesis

Member: Anhydro-N-acetylmuramic acid kinase, gene anmK (Spea_0993), UniProt A8H183, EC 2.7.1.170
  1,6-anhydro-N-acetyl-beta-muramate + ATP + H2O = N-acetyl-D-muramate 6-phosphate + ADP + H(+) [RHEA:24952]
  Function: Catalyzes the specific phosphorylation of 1,6-anhydro-N-acetylmuramic acid (anhMurNAc) with the simultaneous cleavage of the 1,6-anhydro ring, generating MurNAc-6-P. Is required for the utilization of anhMurNAc either imported from the medium or derived from its own cell wall murein, and thus plays a role in cell wall recycling.
  Evidence for the pathway: by sequence model
